# Cnicin
KEGG compound C09362

## Properties
  Formula: C20H26O7
  Exact mass: 378.1679
  Mol weight: 378.42

## Classification
  Phytochemical compounds > Terpenoids > Sesquiterpenoids (C15) > Germacrenes

## Cross-references
  CAS: 24394-09-0
  PubChem: 11553
  KNApSAcK: C00003232
  NIKKAJI: J16.724J
